Reaction: O-dodecanoyl-R-carnitine (MNXM731397) [side 1] = O-dodecanoyl-R-carnitine (MNXM731397) [side 2]
Mass and charge balanced. Transport between compartments.
Compounds:
- O-dodecanoyl-R-carnitine (MNXM731397; chebi:77086), C19H37NO4, charge 0, SMILES CCCCCCCCCCCC(=O)O[C@H](CC(=O)[O-])C[N+](C)(C)C

The same reaction in each source database:
- BiGG: Lauroyl Carnitine [extracellular] = Lauroyl Carnitine [cytosol]
- BiGG: Lauroyl Carnitine [model boundary] = Lauroyl Carnitine [extracellular]
- VMH: lauroyl carnitine [cytosol] => lauroyl carnitine [extracellular]
- VMH: lauroyl carnitine [extracellular] => lauroyl carnitine [cytosol]

Names: Transport of Lauroyl Carnitine into Extra Cellular Space; Exchange of Lauroyl Carnitine

Source identifiers: BiGG DDECCRNe, BiGG EX_ddeccrn_e, VMH DDECCRNe, VMH DDECCRNtr
MetaNetX MNXR155697
